MNXR159004: (2S)-2-isopropyl-3-oxosuccinate decarboxylation (spontaneous)

Reaction: (2S)-2-isopropyl-3-oxosuccinate (MNXM1091708) = CO2 (MNXM13) + 4-methyl-2-oxopentanoate (MNXM404)
Not balanced or not checked.
Compounds:
- (2S)-2-isopropyl-3-oxosuccinate (MNXM1091708; biggM:2ip3os)
- CO2 (MNXM13; chebi:16526), CO2, charge 0, SMILES O=C=O
- 4-methyl-2-oxopentanoate (MNXM404; chebi:17865), C6H9O3, charge -1, SMILES CC(C)CC(=O)C(=O)[O-]

The same reaction in each source database:
- BiGG IPMD2 ((2S)-2-isopropyl-3-oxosuccinate decarboxylation (spontaneous)): 4-Methyl-2-oxopentanoate + CO2 CO2 = H+ + (2S)-2-isopropyl-3-oxosuccinate
